ERG: pathway-derived functional interactions
Reactome functional interaction network. Organism: Homo sapiens.

ERG is acted on by [expression control] GATA2, JUN.